ModelSEED biochemistry: compounds

a 5-nitroisocytosine derivative (cpd43618): MetaCyc 5-Nitroisocytosine-Derivatives
a 1-acyl-sn-glycero-3-phosphoethanolamine (n-C16:1) (cpd43622): formula C21H42NO7P, charge 0, mass 451.539; SMILES CCCCCCCCC=CCCCCCC(=O)OC[C@@H](O)COP(=O)([O-])OCC[NH3+]; InChIKey JURXBKAAUDRHQL-HXUWFJFHSA-N; MetaCyc CPD0-2151
a 1-acyl-sn-glycero-3-phosphoethanolamine (n-C14:1) (cpd43624): formula C19H38NO7P, charge 0, mass 423.485; SMILES CCCCCCC=CCCCCCC(=O)OC[C@@H](O)COP(=O)([O-])OCC[NH3+]; InChIKey RBKXDGUVZHKXHJ-GOSISDBHSA-N; MetaCyc CPD0-2149
a 1-acyl-sn-glycero-3-phosphoethanolamine (n-C18:1) (cpd43625): formula C23H46NO7P, charge 0, mass 479.593; SMILES CCCCCCCCCCC=CCCCCCC(=O)OC[C@@H](O)COP(=O)([O-])OCC[NH3+]; InChIKey KQEYVJVYMHGOPL-JOCHJYFZSA-N; MetaCyc CPD0-2150
a 4beta-methyl-3-oxosteroid (cpd43626): formula C20H31OR, charge 0; SMILES *C1CCC2C3CCC4[C@@H](C)C(=O)CCC4(C)C3CCC12C; MetaCyc 4beta-Methyl-3-Oxosteroids
a lysophosphatidylethanolamine-18:2 (cpd43627): synonyms lysoPE-18:2; lysoPE18:2; MetaCyc Lysophosphatidylethanolamines-18-2
a lysophosphatidylethanolamine-16:0 (cpd43628): synonyms lysoPE-16:0; lysoPE16:0; MetaCyc Lysophosphatidylethanolamines-16-0
lysophosphatidylethanolamine-18:3 (cpd43629): synonyms lysoPE-18:3; lysoPE18:3; MetaCyc Lysophosphatidylethanolamines-18-3
lysophosphatidylethanolamine-16:1 (cpd43630): synonyms lysoPE-16:1; lysoPE16:1; MetaCyc Lysophosphatidylethanolamines-16-1
a UDP-N-acetylmuramoyl-tetrapeptide (cpd43631): formula C37H56N8O25P2R, charge -3; SMILES *C([NH3+])CCC[C@H](NC(=O)CC[C@@H](NC(=O)[C@H](C)NC(=O)[C@@H](C)O[C@H]1[C@H](O)[C@@H](CO)O[C@H](OP(=O)([O-])OP(=O)([O-])OC[C@H]2O[C@@H](n3ccc(=O)[nH]c3=O)[C@H](O)[C@@H]2O)[C@@H]1NC(C)=O)C(=O)[O-])C(=O)N[C@H](C)C(=O)[O-]; synonyms a UDP-N-acetylmuramoyl-L-alanyl-D-glutamyl-X- D-D-alanine; MetaCyc UDP-NAcMur-Tetrapeptides
lysophosphatidylethanolamine-18:1 (cpd43632): synonyms lysoPE-18:1; lysoPE18:1; MetaCyc Lysophosphatidylethanolamines-18-1
UDP-N-acetyl-D-mannosaminouronate (cpd43633): formula C17H22N3O18P2, charge -3, mass 618.318; SMILES CC(=O)N[C@@H]1C(OP(=O)([O-])OP(=O)([O-])OC[C@H]2O[C@@H](n3ccc(=O)[nH]c3=O)[C@H](O)[C@@H]2O)O[C@H](C(=O)[O-])[C@@H](O)[C@@H]1O; InChIKey DZOGQXKQLXAPND-WVDWHLDBSA-K; synonyms UDP-N-acetyl-2-amino-2-deoxy-D-mannuronate; UDP-N-acetyl-D-mannosaminuronic acid; MetaCyc UDP-NAC-MANNOS
UDP-D-xylose (cpd43635): formula C14H20N2O16P2, charge -2, mass 534.263; SMILES O=c1ccn([C@@H]2O[C@H](COP(=O)([O-])OP(=O)([O-])OC3OC[C@@H](O)[C@H](O)[C@H]3O)[C@@H](O)[C@H]2O)c(=O)[nH]1; InChIKey DQQDLYVHOTZLOR-WZNRFRBMSA-L; MetaCyc CPD-12548
a UDP-hex4-ulose (cpd43636): formula C14H15N2O14P2R3, charge -2; SMILES *C1O[C@H](OP(=O)([O-])OP(=O)([O-])OC[C@H]2O[C@@H](n3ccc(=O)[nH]c3=O)[C@H](O)[C@@H]2O)C(*)C(*)C1=O; synonyms a UDP-4-dehydro-sugar; MetaCyc UDP-hex4-ulose
a UDP-N-acetylmuramoyl-pentadepsipetide (cpd43637): MetaCyc UDP-NACMUR-PENTADEPSIPEPTIDE
a UDP-2-acetamido-2,3-dideoxy-3-{[(3R)-3-hydroxyacyl]amino}-alpha-D-glucopyranose (cpd43639): formula C21H31N4O18P2R, charge -2; SMILES *C[C@@H](O)CC(=O)N[C@H]1[C@H](O)[C@@H](CO)O[C@H](OP(=O)([O-])OP(=O)([O-])OC[C@H]2O[C@@H](n3ccc(=O)[nH]c3=O)[C@H](O)[C@@H]2O)[C@@H]1NC(C)=O; MetaCyc CPD-24446; reaction: (R)-3-Hydroxyacyl-[acyl-carrier protein] + UDP-2-acetamido-3-amino-2,3-dideoxy-alpha-D-glucopyranose <=> ACP + a UDP-2-acetamido-2,3-dideoxy-3-{[(3R)-3-hydroxyacyl]amino}-alpha-D-glucopyranose (rxn57946)
a UDP-N-acetylmuramoyl-pentapeptide (cpd43640): formula C40H61N9O26P2R, charge -3; SMILES *[C@H]([NH3+])CCC[C@H](NC(=O)CC[C@@H](NC(=O)[C@H](C)NC(=O)[C@@H](C)O[C@H]1[C@H](O)[C@@H](CO)O[C@H](OP(=O)([O-])OP(=O)([O-])OC[C@H]2O[C@@H](n3ccc(=O)[nH]c3=O)[C@H](O)[C@@H]2O)[C@@H]1NC(C)=O)C(=O)[O-])C(=O)N[C@H](C)C(=O)N[C@H](C)C(=O)[O-]; synonyms a UDP-N-acetylmuramoyl-L-alanyl-gamma-D-glutamyl-X- D-alanyl-D-alanine; MetaCyc UDP-NAcMur-Peptides
a UDP-N-acetylmuramoyl-tripeptide (cpd43641): formula C34H51N7O24P2R, charge -3; SMILES *[C@H]([NH3+])CCC[C@H](NC(=O)CC[C@@H](NC(=O)[C@H](C)NC(=O)[C@@H](C)O[C@H]1[C@H](O)[C@@H](CO)O[C@H](OP(=O)([O-])OP(=O)([O-])OC[C@H]2O[C@@H](n3ccc(=O)[nH]c3=O)[C@H](O)[C@@H]2O)[C@@H]1NC(C)=O)C(=O)[O-])C(=O)[O-]; MetaCyc UDP-N-acetylmuramoyl-Tripeptide
a UDP-4-amino-4-deoxy sugar (cpd43642): MetaCyc UDP-4-amino-sugars
an NMP-sugar (cpd43645): synonyms a nucleoside monophosphate sugar; MetaCyc NMP-Sugars
an NDP-sugar (cpd43646): synonyms a nucleoside diphosphate sugar; MetaCyc NDP-sugars; reaction: an NDP-sugar + a sugar acceptor <=> H+ + Nucleoside-Diphosphates (rxn57096)
an aldonolactone (cpd43647): MetaCyc Aldonolactones
a dichlorobenzoate (cpd43648): MetaCyc Dichlorobenzoate
a plasmalogen (cpd43649): formula C6H7O7PR3, charge -1; SMILES */C=C/OC[C@H](COP(=O)([O-])O*)OC(*)=O; synonyms a 2-acyl-1-alkenyl-sn-glycero-3-phospholipid; MetaCyc Plasmalogens
a plasmanyl phospholipid (cpd43650): formula C5H7O7PR3, charge -1; SMILES *COC[C@H](COP(=O)([O-])O*)OC(*)=O; MetaCyc Plasmanyl-Phospholipids
a 2-lysoplasmalogen (cpd43651): formula C5H8O6PR2, charge -1; SMILES */C=C/OC[C@@H](O)COP(=O)([O-])O*; synonyms a 1-alkenyl-2-lyso-sn-glycero-3-phospholipid; MetaCyc 2-Lyso-Plasmalogens
a 2-lysoplasmanyl phospholipid (cpd43652): formula C4H8O6PR2, charge -1; SMILES *COC[C@@H](O)COP(=O)([O-])O*; MetaCyc 2-Lyso-Plasmanyl-Phospholipids
phosphatidylcholine-36:2 (cpd43653): synonyms PC-36:2; PC36:2; MetaCyc Phosphatidylcholines-36-2
phosphatidylcholine-40:5 (cpd43654): synonyms PC-40:5; PC40:5; MetaCyc Phosphatidylcholines-40-5
phosphatidylcholine-34:3 (cpd43655): synonyms PC-34:3; PC34:3; MetaCyc Phosphatidylcholines-34-3
phosphatidylcholine-40:2 (cpd43656): synonyms PC-40:2; PC40:2; MetaCyc Phosphatidylcholines-40-2
phosphatidylcholine-32:0 (cpd43657): synonyms PC-32:0; PC32:0; MetaCyc Phosphatidylcholines-32-0
phosphatidylcholine-38:4 (cpd43658): synonyms PC-38:4; PC38:4; MetaCyc Phosphatidylcholines-38-4
an alkene (cpd43659): formula C2R4, charge 0; SMILES *C(*)=C(*)*; MetaCyc Alkenes
phosphatidylcholine-36:6 (cpd43661): synonyms PC-36:6; PC36:6; MetaCyc Phosphatidylcholines-36-6
a cycloalkene (cpd43662): MetaCyc Cycloalkenes
an enal (cpd43663): formula C3HOR3, charge 0; SMILES *C(*)=C(*)C=O; MetaCyc CPD-20304
phosphatidylcholine-36:3 (cpd43664): synonyms PC-36:3; PC36:3; MetaCyc Phosphatidylcholines-36-3
a methoxyflavone (cpd43665): MetaCyc Methoxyflavones
phosphatidylcholine-30:0 (cpd43666): MetaCyc phosphatidylcholine-30:0
a 5'-methoxyflavonoid (cpd43667): synonyms a 5'-O-methylflavonoid; MetaCyc 5-O-methylflavonoids
phosphatidylcholine-34:4 (cpd43668): synonyms PC-34:4; PC34:4; MetaCyc Phosphatidylcholines-34-4
phosphatidylcholine-40:3 (cpd43669): synonyms PC-40:3; PC40:3; MetaCyc Phosphatidylcholines-40-3
phosphatidylcholine-34:1 (cpd43670): synonyms PC-34:1; PC34:1; MetaCyc Phosphatidylcholines-34-1
a 3'-methoxyflavonid (cpd43671): MetaCyc 3prime-Methoxy-Flavonoids
phosphatidylcholine-38:5 (cpd43672): synonyms PC-38:5; PC38:5; MetaCyc Phosphatidylcholines-38-5
phosphatidylcholine-38:2 (cpd43673): synonyms PC-38:2; PC38:2; MetaCyc Phosphatidylcholines-38-2
an olefin (cpd43674): MetaCyc Olefins
phosphatidylcholine-36:4 (cpd43675): synonyms PC-36:4; PC36:4; MetaCyc Phosphatidylcholines-36-4
phosphatidylcholine-36:1 (cpd43676): synonyms PC-36:1; PC36:1; MetaCyc Phosphatidylcholines-36-1
phosphatidylcholine-40:4 (cpd43677): synonyms PC-40:4; PC40:4; MetaCyc Phosphatidylcholines-40-4
phosphatidylcholine-34:2 (cpd43678): synonyms PC-34:2; PC34:2; MetaCyc Phosphatidylcholines-34-2
phosphatidylcholine-38:6 (cpd43679): synonyms PC-38:6; PC38:6; MetaCyc Phosphatidylcholines-38-6
phosphatidylcholine-38:3 (cpd43680): synonyms PC-38:3; PC38:3; MetaCyc Phosphatidylcholines-38-3
a 1-stearoyl-2-acyl-sn-glycero-3-phosphocholine (cpd43681): formula C27H53NO8PR, charge 0; SMILES *C(=O)O[C@H](COC(=O)CCCCCCCCCCCCCCCCC)COP(=O)([O-])OCC[N+](C)(C)C; synonyms a 1-stearoyl-2-acyl-phosphatidylcholine; MetaCyc 1-Stearoyl-PC
a norterpene (cpd43682): MetaCyc Norterpenes
phosphatidylcholine-36:5 (cpd43683): synonyms PC-36:5; PC36:5; MetaCyc Phosphatidylcholines-36-5
a nucleoside diphosphocholine (cpd43684): formula C10H20NO9P2R2, charge -1; SMILES *[C@@H]1[C@H](O)[C@@H](COP(=O)([O-])OP(=O)([O-])OCC[N+](C)(C)C)O[C@H]1*; MetaCyc Nucleoside-Diphosphocholines
phosphatidylserine-38:6 (cpd43685): synonyms PS-38:6; PS38:6; MetaCyc Phosphatidylserines-38-6
phosphatidylserine-38:3 (cpd43686): synonyms PS-38:3; PS38:3; MetaCyc Phosphatidylserines-38-3
phosphatidylserine-44:3 (cpd43687): synonyms PS-44:3; PS44:3; MetaCyc Phosphatidylserines-44-3
phosphatidylserine-36:6 (cpd43688): synonyms PS-36:6; PS36:6; MetaCyc Phosphatidylserines-36-6
phosphatidylserine-42:3 (cpd43689): synonyms PS-42:3; PS42:3; MetaCyc Phosphatidylserines-42-3
phosphatidylserine-36:3 (cpd43690): synonyms PS-36:3; PS36:3; MetaCyc Phosphatidylserines-36-3
phosphatidylserine-40:4 (cpd43691): synonyms PS-40:4; PS40:4; MetaCyc Phosphatidylserines-40-4
phosphatidylserine-34:4 (cpd43692): synonyms PS-34:4; PS34:4; MetaCyc Phosphatidylserines-34-4
phosphatidylserine-40:1 (cpd43693): synonyms PS-40:1; PS40:1; MetaCyc Phosphatidylserines-40-1
phosphatidylserine-34:1 (cpd43694): synonyms PS-34:1; PS34:1; MetaCyc Phosphatidylserines-34-1
phosphatidylserine-38:4 (cpd43695): synonyms PS-38:4; PS38:4; MetaCyc Phosphatidylserines-38-4
a 1-palmitoyl-2-acyl-phosphatidylserine (cpd43696): formula C23H42NO10PR, charge -1; SMILES *C(=O)O[C@H](COC(=O)CCCCCCCCCCCCCCC)COP(=O)([O-])OC[C@H]([NH3+])C(=O)[O-]; synonyms 1-hexadecanoyl-2-acyl-phosphatidylserine; 1-palmitoyl-2-acyl-3-sn-glycero-3-phosphoserine; phosphatidylserine (1-palmitoyl, 2-acyl); MetaCyc a-1-palmitoyl-2-acyl-phosphatidylserine; reaction: core oligosaccharide-lipid A (E. coli K-12 core type) (no GlcNAc) + a 1-palmitoyl-2-acyl-phosphatidylserine <=> a 2-acyl-sn-glycero-3-phospho-L-serine + a hepta-acylated core oligosaccharide lipid A (E. coli K-12 type) (rxn57577)
a histidine derivative (cpd43697): MetaCyc Histidine-Derivatives
phosphatidylserine-38:1 (cpd43698): synonyms PS-38:1; PS38:1; MetaCyc Phosphatidylserines-38-1
phosphatidylserine-42:4 (cpd43699): synonyms PS-42:4; PS42:4; MetaCyc Phosphatidylserines-42-4
phosphatidylserine-36:4 (cpd43700): synonyms PS-36:4; PS36:4; MetaCyc Phosphatidylserines-36-4
phosphatidylserine-42:1 (cpd43701): synonyms PS-42:1; PS42:1; MetaCyc Phosphatidylserines-42-1
phosphatidylserine-36:1 (cpd43702): synonyms PS-36:1; PS36:1; MetaCyc Phosphatidylserines-36-1
phosphatidylserine-40:2 (cpd43703): synonyms PS-40:2; PS40:2; MetaCyc Phosphatidylserines-40-2
phosphatidylserine-34:2 (cpd43704): synonyms PS-34:2; PS34:2; MetaCyc Phosphatidylserines-34-2
phosphatidylserine-38:5 (cpd43705): synonyms PS-38:5; PS38:5; MetaCyc Phosphatidylserines-38-5
phosphatidylserine-38:2 (cpd43706): synonyms PS-38:2; PS38:2; MetaCyc Phosphatidylserines-38-2
phosphatidylserine-44:2 (cpd43707): synonyms PS-44:2; PS44:2; MetaCyc Phosphatidylserines-44-2
phosphatidylserine-36:5 (cpd43708): synonyms PS-36:5; PS36:5; MetaCyc Phosphatidylserines-36-5
phosphatidylserine-42:2 (cpd43709): synonyms PS-42:2; PS42:2; MetaCyc Phosphatidylserines-42-2
phosphatidylserine-36:2 (cpd43710): synonyms PS-36:2; PS36:2; MetaCyc Phosphatidylserines-36-2
phosphatidylserine-40:3 (cpd43711): synonyms PS-40:3; PS40:3; MetaCyc Phosphatidylserines-40-3
phosphatidylserine-34:3 (cpd43712): synonyms PS-34:3; PS34:3; MetaCyc Phosphatidylserines-34-3
a methoxylated aromatic compound (cpd43713): formula C7H3OR5, charge 0; SMILES *c1c(*)c(*)c(OC)c(*)c1*; synonyms a methoxybenzene; MetaCyc Methoxybenzenes; reaction: H+ + a methoxylated aromatic compound + a [Co(I) methoxylated-aromatic-compound-specific corrinoid protein] <=> Phenols + a [methyl-Co(III) methoxylated-aromatic-compound-specific corrinoid protein] (rxn57609)
phosphatidylethanolamine-38:6 (cpd43714): synonyms PE-38:6; PE38:6; MetaCyc Phosphatidylethanolamines-38-6
a phosphatidylethanolamine-32:2 (cpd43715): synonyms a PE-32:2; a PE32:2; MetaCyc PE-32-2